starch degradation III

5 reactions in ModelSEED biochemistry, ordered through shared intermediates.

1. 1,4-alpha-D-Glucan:orthophosphate alpha-D-glucosyltransferase (rxn06049): Phosphate => Glucose-1-phosphate. EC 2.4.1.1, 2.4.1.30, 2.4.1.333, 2.4.1.97; dG'0 -63.3 +/- 1.5 kcal/mol (dGPredictor)
2. alpha-D-Glucose 1-phosphate 1,6-phosphomutase (rxn00704): Glucose-1-phosphate <=> D-glucose-6-phosphate. EC 5.4.2.2, 5.4.2.5; dG'0 -1.7 +/- 0.6 kcal/mol (openTECR)
3. cyclodextrin glucanotransferase (rxn22506): Starch <=> Cyclodextrins. EC 2.4.1.19
4. cyclomaltodextrin dextrin-hydrolase (decyclizing) (rxn19335): H2O + Cyclodextrins <=> Maltodextrins. EC 3.2.1.54
5. phosphoglucose mutase (rxn20583): Glucose-1-phosphate <=> alpha-D-Glucose 6-phosphate. EC 5.4.2.2; dG'0 -1.7 +/- 0.6 kcal/mol (openTECR)

Classes: Starch Degradation; Polysaccharide Degradation; Polymeric Compound Degradation; Carbohydrate Degradation; Degradation/Utilization/Assimilation